Reaction: Phytoceramides (MNXM680584) = Alpha-hydroxyphytoceramides (MNXM726459)
Not balanced or not checked.
Compounds:
- Phytoceramides (MNXM680584; seedM:cpd27876), C19H37NO4*2, charge 0, SMILES [*]CCCCCCCCCCCCCC[C@@H](O)[C@@H](O)[C@H](CO)NC([*])=O
- Alpha-hydroxyphytoceramides (MNXM726459; seedM:cpd22362), C20H39NO5*2, charge 0, SMILES [*]CCCCCCCCCCCCCC[C@@H](O)[C@@H](O)[C@H](CO)NC(=O)[C@H]([*])O

The same reaction in each source database:
- ModelSEED: Phytoceramides = Alpha-hydroxyphytoceramides

Names: RXN3O-4042.c

Source identifiers: ModelSEED rxn26740
MetaNetX MNXR177875
